Reaction: NADH + acetyl-CoA + FADH2 + Trans3,6Dodecadienoyl Coenzyme A = Trans5,8Tetradecadienoyl Coenzyme A + FAD + CoA + NAD(+) + H2O
Not balanced or not checked.
Compounds:
- NADH (MNXM10; chebi:57945), C21H27N7O14P2, charge -2, SMILES NC(=O)C1=CN([C@@H]2O[C@H](COP(=O)([O-])OP(=O)([O-])OC[C@H]3O[C@@H](N4C=NC5=C4N=CN=C5N)[C@H](O)[C@@H]3O)[C@@H](O)[C@H]2O)C=CC1
- acetyl-CoA (MNXM1104266; chebi:57288), C23H34N7O17P3S, charge -4, SMILES CC(=O)SCCNC(=O)CCNC(=O)[C@H](O)C(C)(C)COP(=O)([O-])OP(=O)([O-])OC[C@H]1O[C@@H](N2C=NC3=C2N=CN=C3N)[C@H](O)[C@@H]1OP(=O)([O-])[O-]
- FADH2 (MNXM1105762; chebi:58307), C27H33N9O15P2, charge -2, SMILES CC1=CC2=C(C=C1C)N(C[C@H](O)[C@H](O)[C@H](O)COP(=O)([O-])OP(=O)([O-])OC[C@H]1O[C@@H](N3C=NC4=C3N=CN=C4N)[C@H](O)[C@@H]1O)C1=C(N2)C(=O)NC(=O)N1
- Trans3,6Dodecadienoyl Coenzyme A (MNXM1106028; biggM:tddedicoa)
- Trans5,8Tetradecadienoyl Coenzyme A (MNXM1364053; biggM:ttetddcoa), C35H54N7O17P3S, charge -4, SMILES CCCCC/C=C\C/C=C\CCCC(=O)SCCNC(=O)CCNC(=O)C(O)C(C)(C)COP(=O)([O-])OP(=O)([O-])OCC1OC(N2C=NC3=C(N)N=CN=C32)C(O)C1OP(=O)([O-])[O-]
- FAD (MNXM1364149; chebi:57692), C27H33N9O15P2, charge 0, SMILES CC1=CC2=C(C=C1C)N(C[C@H](O)[C@H](O)[C@H](O)COP(=O)(O)OP(=O)(O)OC[C@H]1O[C@@H](N3C=NC4=C3N=CN=C4N)[C@H](O)[C@@H]1O)C1=NC(=O)NC(=O)C1=N2
- CoA (MNXM727276; chebi:57287), C21H32N7O16P3S, charge -4, SMILES CC(C)(COP(=O)([O-])OP(=O)([O-])OC[C@H]1O[C@@H](N2C=NC3=C2N=CN=C3N)[C@H](O)[C@@H]1OP(=O)([O-])[O-])[C@@H](O)C(=O)NCCC(=O)NCCS
- NAD(+) (MNXM8; chebi:57540), C21H26N7O14P2, charge -1, SMILES NC(=O)C1=CC=C[N+]([C@@H]2O[C@H](COP(=O)([O-])OP(=O)([O-])OC[C@H]3O[C@@H](N4C=NC5=C4N=CN=C5N)[C@H](O)[C@@H]3O)[C@@H](O)[C@H]2O)=C1
- H2O (WATER; mnx:WATER), H2O, charge 0, SMILES [H]O[H]

The same reaction in each source database:
- BiGG: Acetyl-CoA + Flavin adenine dinucleotide reduced + H+ + Nicotinamide adenine dinucleotide - reduced + Trans3,6Dodecadienoyl Coenzyme A = Coenzyme A + Flavin adenine dinucleotide oxidized + H2O H2O + Nicotinamide adenine dinucleotide + Trans5,8Tetradecadienoyl Coenzyme A

Names: Fatty Acid Beta Oxidation Trans (C14:2->C12:2), Mitochondrial

Source identifiers: BiGG FAOXTC142TC122m
MetaNetX MNXR192443
